MNXR134410: reaction in the MetaNetX namespace

Reaction: 3-(imidazol-5-yl)pyruvate + H2O = CO2 + imidazole-4-acetate
Not balanced or not checked.
Compounds:
- 3-(imidazol-5-yl)pyruvate (MNXM1103; chebi:58133), C6H5N2O3, charge -1, SMILES O=C([O-])C(=O)CC1=CN=CN1
- H2O (WATER; mnx:WATER), H2O, charge 0, SMILES [H]O[H]
- CO2 (MNXM13; chebi:16526), CO2, charge 0, SMILES O=C=O
- imidazole-4-acetate (MNXM728089; chebi:57969), C5H5N2O2, charge -1, SMILES O=C([O-])CC1=CNC=N1

The same reaction in each source database:
- ModelSEED rxn02856: CO2 + 2 H+ + 4-Imidazoleacetate = H2O + Imidazole pyruvate
